MNXR131017: hydroxycyclohexanecarboxylate dehydrogenase

Reaction: NADH (MNXM10) + (-)t-4,c-5-Dihydroxy-3-oxocyclohexane-c-1-caboxylate (MNXM165259) = (-)-Dihydroshikimate (MNXM165251) + NAD(+) (MNXM8)
Not balanced or not checked.
EC numbers: 1.1.1.166 (hydroxycyclohexanecarboxylate dehydrogenase)

The same reaction in each source database:
- SABIO-RK 12027: NAD+ + (-)-Dihydroshikimate = NADH + H+ + (-)t-4,c-5-Dihydroxy-3-oxocyclohexane-c-1-caboxylate
